CAZyme families acting on xylan;host glycan

Family to substrate map curated by dbCAN from CAZy.

CBM13: Modules of approx. 150 residues which always appear as a threefold internal repeat. The only apparent exception to this, xylanase II of Actinomadura sp. FC7 (GenBank U08894), is in fact not completely sequenced. These modules were first identified in several plant lectins such as ricin or agglutinin of Ricinus communis which bind galactose residues. The three-dimensional structure of a plant lectin has been determined and displays a pseudo-threefold symmetry in accord with the observed sequence threefold repeat. These modules have since been found in a number of other proteins of various functions including glycoside hydrolases and glycosyltransferases. While in the plant lectins this module binds mannose, binding to xylan has been demonstrated in the Streptomyces lividans xylanase A and arabinofuranosidase B. Binding to GalNAc has been shown for the corresponding module of GalNAc transferase 4. For the other proteins, the binding specificity of these modules has not been established. The pseudo three-fold symmetry of the CBM13 module has now been confirmed in the 3-D structure of the intact, two-domain, xylanase of Streptomyces olivaceoviridis.; acts on plant lectin, xylan